Curated chemical-gene interactions, Comparative Toxicogenomics Database
Organism: organism not stated

Interactions in context:
- the compound binds to and results in decreased activity of DRD2 protein (PMID 21173550, 21691039, 2684075)
- the compound binds to and results in increased activity of HTR4 protein (PMID 18948374)

Compound: Metoclopramide (MeSH D008787)
